Pathway: XMP biosynthesis via salvage pathway
Organism: Salmonella gallinarum (strain 287/91 / NCTC 13346)

Class: Purine metabolism

Sub-pathway: XMP from xanthine
Step 1 of 1: Xanthine-guanine phosphoribosyltransferase, gene gpt (SG0328), UniProt B5R5R4, EC 2.4.2.-, 2.4.2.22
  guanine + 5-phospho-alpha-D-ribose 1-diphosphate => GMP + diphosphate [RHEA:25424]
  xanthine + 5-phospho-alpha-D-ribose 1-diphosphate => XMP + diphosphate [RHEA:10800]
  hypoxanthine + 5-phospho-alpha-D-ribose 1-diphosphate => IMP + diphosphate [RHEA:17973]
  Cofactors: Mg(2+)
  Location: Cell inner membrane; Peripheral membrane protein
  Evidence for the pathway: by sequence model
